leucyl-leucine-methyl ester
Mus musculus, Comparative Toxicogenomics Database, MeSH C045139

Leucyl-leucine-methyl ester results in decreased activity of protein:
- Ctsb (PMID 28182653)
